LEM domain containing
Organism: Homo sapiens
Source: HGNC, mainclass

Members (7):
- ANKLE1, ANKLE2, EMD, LEMD1, LEMD2, LEMD3, TMPO